SOD3 (Homo sapiens): relations recorded in Recon X
These relations were computed from reaction records, so a cited paper may support only one of the underlying steps.

SOD3 catalyses a step that precedes the step catalysed by GPX3 [PMID 3476950, 3619451, 3668526, 3693360, 6961438, 7172448 and 6 more]; GPX6 [PMID 3476950, 3619451, 3693360, 6961438, 7172448, 9228011 and 5 more]; LPO [PMID 265188, 348097, 352945, 396883, 3349029, 3476950 and 27 more]; RPIA [PMID 3476950, 6403048, 9228011, 12072962, 12126755, 15795708 and 1 more].
SOD3 controls consumption of superoxide [PMID 3476950, 6961438, 7172448, 9228011, 12126755, 16087389].
SOD3 controls production of hydrogen peroxide [PMID 3476950, 6961438, 7172448, 9228011, 12126755, 16087389].